Reaction: Tauroursodeoxycholic acid 3-sulfate (MNXM1094330) [side 1] + hydrogencarbonate (MNXM1094693) [side 2] = Tauroursodeoxycholic acid 3-sulfate (MNXM1094330) [side 2] + hydrogencarbonate (MNXM1094693) [side 1]
Mass and charge balanced. Transport between compartments.
Compounds:
- Tauroursodeoxycholic acid 3-sulfate (MNXM1094330; biggM:tudca3s)
- hydrogencarbonate (MNXM1094693; chebi:17544), CHO3, charge -1, SMILES [H]OC(=O)[O-]

The same reaction in each source database:
- BiGG: Bicarbonate [extracellular] + Tauroursodeoxycholic acid 3-sulfate [cytosol] = Bicarbonate [cytosol] + Tauroursodeoxycholic acid 3-sulfate [extracellular]

Names: Tauroursodeoxycholic acid 3-sulfate transport via bicarbonate countertransport

Source identifiers: BiGG TUDCA3St
MetaNetX MNXR163123
